pyridoxal 5'-phosphate salvage II (plants)

Organisms with evidence: Arabidopsis thaliana, Arabidopsis thaliana, Triticum aestivum
Source: PlantCyc 17.0

Reactions in order:
1. pyridoxine 5'-phosphate + H2O => pyridoxine + phosphate (EC 3.1.3.74; RXN-14181)
   no enzyme is linked to this step in the database
   follows step 2
2. ATP + pyridoxine => H+ + ADP + pyridoxine 5'-phosphate (EC 2.7.1.35; PNKIN-RXN)
   enzyme: pyridoxal kinase [Arabidopsis thaliana], encoded by G-15543; evidence: PMID 12244454, 11910005, 12068103. Note: The cDNA encoding pyridoxal kinase (PK), the enzyme that catalyzes the transfer of a phosphate group from ATP to the 5-hydroxyl group of B6 vitamers such as pyridoxal, pyridoxine and pyridoxamine has been identified and characterized in Arabidopsis thaliana. This molecular function was confirmed by recombinant expression and characterization of the enzyme in E. coli including the functional complementation of an E. coli mutant defective in PK. The Arabidopsis PK was shown to be a homodimer of about 80 kDa, comparable to the pyridoxal kinases found in mammals. The enzyme is expressed in all plant tissues starting about 60 hrs after germination, indicating the crucial role of PK in the formation of the active form of vitamin B6 (pyridoxal 5'-phosphate - PLP) constituting an essential cofactor for numerous enzymes involved in amino acid metabolism. The gene encoding PK, dubbed 'salt overly sensitive 4' (SOS4) has also been demonstrated to be a novel salt tolerance determinant involved in the regulation of Na(+) and K(+) homeostasis. In addition, SOS4 has been shown to be required for root hair development in Arabidopsis.
   follows step 3, 4
3. dioxygen + pyridoxine 5'-phosphate => hydrogen peroxide + pyridoxal 5'-phosphate (EC 1.4.3.5; PNPOXI-RXN)
   enzyme: pyridoxine 5'-phosphate oxidase I [Triticum aestivum], gene not recorded; evidence: PMID 7138019. Note: Green seedlings of Triticum aestivum were used to extract the pyridoxine/pyrimidine 5'-phosphate oxidase activity identified in preliminary experiments. Two isoenzymes of the PDX were isolated which catalyzed the same reaction(s) but showed different physico-chemical and catalytic properties. The partially purified pyridoxine 5'-phosphate oxidase I was very specific for the conversion of pyridoxine 5'-phosphate to pyridoxal 5'-phosphate.
   enzyme: pyridoxine 5'-phosphate oxidase [Arabidopsis thaliana], encoded by PPOX3; evidence: PMID 17224143, 21051239, 17873088. Note: Utilizing the pyridoxine/pyridoxamine 5'-phosphate oxidase (PPOX) gene from Saccharomyces cerevisiae the homolog in Arabidopsis thaliana (At5g49970) was identified. The corresponding cDNA was cloned and expressed in yeast and the protein purified to homogeneity. The Arabidopsis pyridoxine/pyridoxamine 5'-phosphate oxidase (PPOX3) catalyzed the oxidation of pyridoxine 5'-phosphate and pyridoxamine 5'-phosphate yielding pyridoxal 5'-phosphate in the process. PPOX3 consists of an N-terminal chloroplast transit peptide and an Yjef_N domain that precedes the C-terminal Pyridox_Oxidase domain. The Yjef_N domain is not present in PPOX homologs of bacteria, fungi and animals and thought to be introduced to plants by the endosymbiotic assimilation of chloroplasts. The location of PPOX3 was confirmed to be in the chloroplast by using a GFP-AtPPOX fusion construct. It could be proven by expressing proteins with and without the N-terminal peptide sequence that the catalytic function lays entirely with the C-terminal Pyridox_Oxidase domain. The molecular function of the enzyme as a pyridoxine/pyridoxamine 5'-phosphate oxidase has been validated by biochemical complementation in yeast mutants lacking the corresponding PPOX gene. Indications for the involvement of PPOX3 in the vitamin B6 salvage pathway comes also from Arabidopsis lines mutant in the SOS4 gene which show up-regulated expression of the PPOX3 gene and T-DNA insertions lines, i.e. pdx3-1 which had decreased PPOX3 activity and lowered production of vitamers in the vitamin B6 salvage pathway.
   enzyme: pyridoxine 5'-phosphate oxidase II [Triticum aestivum], gene not recorded (protein pyridoxine/pyridoxamine 5'-phosphate oxidase); inhibited by Cd2+, Hg2+, Zn2+; evidence: PMID 7138019. Note: Green seedlings of Triticum aestivum were used to extract the pyridoxine/pyrimidine 5'-phosphate oxidase activity identified in preliminary experiments. Two isoenzymes of the PDX were isolated which catalyzed the same reaction(s) but showed different physico-chemical and catalytic properties. The partially purified pyridoxine/pyridoxamine 5'-phosphate oxidase was equally efficient to catalyze the formation of pyridoxal 5'-phosphate from both pyridoxine 5'-phosphate and pyridoxamine 5'-phosphate.
   enzyme: pyridoxamine-phosphate oxidase [Arabidopsis thaliana], encoded by AT5G49970; evidence: PMID 17224143. Note: The cDNA encoding pyridoxine (pyridoxamine) 5'-phosphate oxidase (AtPPOX), the bifunctional enzyme catalyzing the oxidative conversion of both pyridoxamine 5'-phosphate (PMP) and pyridoxine 5'-phosphate (PNP) to pyridoxal 5'-phosphate (PLP) has been identified and partially characterized in Arabidopsis thaliana. The molecular function of the enzyme was confirmed by characterizing the recombinant protein expressed in and purified from E. coli as well as through functional complementation of a PPOX knock-out mutant of yeast.
   follows step 4, 5
4. H+ + NADPH + pyridoxal <=> NADP+ + pyridoxine (EC 1.1.1.65; PYRIDOXINE-4-DEHYDROGENASE-RXN)
   enzyme: pyridoxal reductase [Arabidopsis thaliana], encoded by PLR1; evidence: PMID 21533842. Note: The enzymatic activity of a pyridoxal reductase was identified in Arabidopsis using the homolog of the known enzyme from yeast. The cDNA was cloned and expressed in yeast (Saccharomyces cerevisiae). The protein could not be purified via affinity column chromatography as it partitioned mostly with the insoluble fraction. However, the crude extract of the yeast showed the capability to catalyze the reduction of pyridoxal to generate pyridoxine. The reverse reaction (pyridoxine -> pyridoxal) as known from yeast could not be observed. In addition, the identified gene (At5g53580) when expressed in the background of a PLR1 knock-out mutant of yeast (Sc-KO) was shown to partially rescue the SC-KO phenotype by restoring pyridoxal reductase activity. Furthermore, the T-DNA PLR1 mutant of Arabidopsis plr1-1 had increased activities of two other vitamin B salvage plant enzymes (PDX3, SOS4). Vice versa PDX3 and SOS4 deficient mutants (sos4, pdx3-1, pdx3-2) showed an increased expression of PLR1 whereas genes of the de novo biosynthesis of vitamin B remained unaffected. That indicates a cooperative behavior of PLR1 with the other known vitamin B6 salvage genes emphasizing its association with this pathway.
   follows step 5
5. pyridoxal + ATP => pyridoxal 5'-phosphate + H+ + ADP (EC 2.7.1.35; PYRIDOXKIN-RXN)
   enzyme: pyridoxal kinase [Triticum aestivum], encoded by PdxK; evidence: PMID 15499907. Note: The pyridoxal kinase gene in Triticum aestivum was identified using the sequence of the Arabidopsis thaliana pyridoxal gene and isolated by RACE PCR. The pyridoxal kinase gene of wheat (PdxK) shows 78% amino acid identity to the Arabidopsis gene. The wheat PdxK was introduced to a Escherichia coli pyridoxal kinase deficient mutant (pdxB pdxK) where it rescued and functionally complemented the mutant. Southern analysis indicated the presence of two copies of PdxK in the wheat genome. The gene was expressed equally in all tissues tested (shoot, root, spikes, anthers) and was not regulated by endogenous and exogenous stress.
   enzyme: pyridoxal kinase [Arabidopsis thaliana], encoded by G-15543; activated by Zn2+; evidence: PMID 12244454, 11910005. Note: Using the sequence of the human pyridoxal kinase the homolog gene in Arabidopsis thaliana was identified. The cDNA was cloned and expressed in Escherichia coli. The protein was purified to homogeneity and used for determining the catalytic properties of the pyridoxal kinase. The pyridoxal kinase (PK) of Arabidopsis is a homodimeric protein which requires divalent cations, i.e. Zn2+ for activity. It was demonstrated that the recombinant pyridoxal kinase efficiently catalyzed the formation of pyridoxal 5'-phosphate from pyridoxal. The pyridoxal kinase was equally expressed in all investigated organs of Arabidopsis and started early during germination. That coincides with the importance of pyridoxal 5'-phosphate which, as the active form of vitamin B6, is involved in many growth and developmental processes in plants. The molecular function of pyridoxal kinase has been demonstrated in rescuing SOS4 deficient Arabidopsis mutants (sos4). Experiments indicate that SOS4 (pyridoxal kinase) is also involved in the homeostasis of Na(+) and K(+) through modulating the corresponding ion transporter activities.
   enzyme: pyridoxal kinase [Arabidopsis thaliana], encoded by G-15543; evidence: PMID 12244454, 11910005, 12068103. Note: The cDNA encoding pyridoxal kinase (PK), the enzyme that catalyzes the transfer of a phosphate group from ATP to the 5-hydroxyl group of B6 vitamers such as pyridoxal, pyridoxine and pyridoxamine has been identified and characterized in Arabidopsis thaliana. This molecular function was confirmed by recombinant expression and characterization of the enzyme in E. coli including the functional complementation of an E. coli mutant defective in PK. The Arabidopsis PK was shown to be a homodimer of about 80 kDa, comparable to the pyridoxal kinases found in mammals. The enzyme is expressed in all plant tissues starting about 60 hrs after germination, indicating the crucial role of PK in the formation of the active form of vitamin B6 (pyridoxal 5'-phosphate - PLP) constituting an essential cofactor for numerous enzymes involved in amino acid metabolism. The gene encoding PK, dubbed 'salt overly sensitive 4' (SOS4) has also been demonstrated to be a novel salt tolerance determinant involved in the regulation of Na(+) and K(+) homeostasis. In addition, SOS4 has been shown to be required for root hair development in Arabidopsis.
   follows step 9, 3
6. pyridoxamine 5'-phosphate + H2O => pyridoxamine + phosphate (EC 3.1.3.74; RXN-14046)
   no enzyme is linked to this step in the database
   follows step 8, 7
7. ATP + pyridoxamine => H+ + ADP + pyridoxamine 5'-phosphate (EC 2.7.1.35; PYRAMKIN-RXN)
   enzyme: pyridoxal kinase [Arabidopsis thaliana], encoded by G-15543; evidence: PMID 12244454, 11910005, 12068103. Note: The cDNA encoding pyridoxal kinase (PK), the enzyme that catalyzes the transfer of a phosphate group from ATP to the 5-hydroxyl group of B6 vitamers such as pyridoxal, pyridoxine and pyridoxamine has been identified and characterized in Arabidopsis thaliana. This molecular function was confirmed by recombinant expression and characterization of the enzyme in E. coli including the functional complementation of an E. coli mutant defective in PK. The Arabidopsis PK was shown to be a homodimer of about 80 kDa, comparable to the pyridoxal kinases found in mammals. The enzyme is expressed in all plant tissues starting about 60 hrs after germination, indicating the crucial role of PK in the formation of the active form of vitamin B6 (pyridoxal 5'-phosphate - PLP) constituting an essential cofactor for numerous enzymes involved in amino acid metabolism. The gene encoding PK, dubbed 'salt overly sensitive 4' (SOS4) has also been demonstrated to be a novel salt tolerance determinant involved in the regulation of Na(+) and K(+) homeostasis. In addition, SOS4 has been shown to be required for root hair development in Arabidopsis.
   follows step 8
8. dioxygen + H2O + pyridoxamine 5'-phosphate => ammonium + hydrogen peroxide + pyridoxal 5'-phosphate (EC 1.4.3.5; PMPOXI-RXN)
   enzyme: pyridoxamine 5'-phosphate oxidase [Arabidopsis thaliana], encoded by PPOX3; evidence: PMID 17224143, 21051239, 17873088. Note: Utilizing the pyridoxine/pyridoxamine 5'-phosphate oxidase (PPOX) gene from Saccharomyces cerevisiae the homolog in Arabidopsis thaliana (At5g49970) was identified. The corresponding cDNA was cloned and expressed in yeast and the protein purified to homogeneity. The Arabidopsis pyridoxine/pyridoxamine 5'-phosphate oxidase (PPOX3) catalyzed the oxidation of pyridoxine 5'-phosphate and pyridoxamine 5'-phosphate yielding pyridoxal 5'-phosphate in the process. PPOX3 consists of an N-terminal chloroplast transit peptide and an Yjef_N domain that precedes the C-terminal Pyridox_Oxidase domain. The Yjef_N domain is not present in PPOX homologs of bacteria, fungi and animals and thought to be introduced to plants by the endosymbiotic assimilation of chloroplasts. The location of PPOX3 was confirmed to be in the chloroplast by using a GFP-AtPPOX fusion construct. It could be proven by expressing proteins with and without the N-terminal peptide sequence that the catalytic function lays entirely with the C-terminal Pyridox_Oxidase domain. The molecular function of the enzyme as a pyridoxine/pyridoxamine 5'-phosphate oxidase has been validated by biochemical complementation in yeast mutants lacking the corresponding PPOX gene. Indications for the involvement of PPOX3 in the vitamin B6 salvage pathway comes also from Arabidopsis lines mutant in the SOS4 gene which show up-regulated expression of the PPOX3 gene and T-DNA insertions lines, i.e. pdx3-1 which had decreased PPOX3 activity and lowered production of vitamers in the vitamin B6 salvage pathway.
   enzyme: pyridoxamine 5'-phosphate oxidase [Triticum aestivum], gene not recorded (protein pyridoxine/pyridoxamine 5'-phosphate oxidase); inhibited by Hg2+, Zn2+, Cd2+; evidence: PMID 7138019. Note: Green seedlings of Triticum aestivum were used to extract the pyridoxine/pyrimidine 5'-phosphate oxidase activity identified in preliminary experiments. Two isoenzymes of the PDX were isolated which catalyzed the same reaction(s) but showed different physico-chemical and catalytic properties. The partially purified pyridoxine/pyridoxamine 5'-phosphate oxidase was equally efficient to catalyze the formation of pyridoxal 5'-phosphate from both pyridoxine 5'-phosphate and pyridoxamine 5'-phosphate.
   enzyme: pyridoxamine-phosphate oxidase [Arabidopsis thaliana], encoded by AT5G49970; evidence: PMID 17224143. Note: The cDNA encoding pyridoxine (pyridoxamine) 5'-phosphate oxidase (AtPPOX), the bifunctional enzyme catalyzing the oxidative conversion of both pyridoxamine 5'-phosphate (PMP) and pyridoxine 5'-phosphate (PNP) to pyridoxal 5'-phosphate (PLP) has been identified and partially characterized in Arabidopsis thaliana. The molecular function of the enzyme was confirmed by characterizing the recombinant protein expressed in and purified from E. coli as well as through functional complementation of a PPOX knock-out mutant of yeast.
   follows step 6
9. pyridoxal 5'-phosphate + H2O => pyridoxal + phosphate (EC 3.1.3.74; 3.1.3.74-RXN)
   no enzyme is linked to this step in the database
   follows step 5, 3

Genes (5): G-15543, PPOX3, AT5G49970, PLR1, PdxK

Identifier: PWY-7204
Pathway class: Vitamin B6 Biosynthesis
Expected taxonomic range: Viridiplantae
References: PMID 17822383, 15483325, 7840669, 11402193, 11344332, 17512961, 19145213, 10557240, 12767809, 11171191, 6778873, 10687384, 17227548, 19903353, 12244454, 15499907, 17224143, 7138019, 21533842

Summary:
Vitamin B6 is a group term for pyridoxal (PL), pyridoxine (PN), pyridoxamine (PM) and their 5'-phosphorylated derivatives pyridoxal 5'-phosphate (PLP), pyridoxine 5'-phosphate (PNP) and pyridoxamine 5'-phosphate (PMP) which are also referred to as vitamers. Plants, fungi and bacteria possess the biosynthetic capability to produce vitamin B6 via a de novo PLP biosynthesis [PMID 17822383] however auxotrophic organisms such as mammalians require the external uptake of the non-phosphorylated vitamers which are then being converted to PLP in the intracellular vitamin B6 salvage pathway [PMID 15483325]. Pyridoxal 5'-phosphate is considered the active form of vitamin B6 and is involved as essential cofactor in amino acid biosynthetic pathways [PMID 7840669] [PMID 11402193] [PMID 11344332] and a diversity of other enzymatic reactions [PMID 17512961] [PMID 19145213]. In plants, PLP is known as cofactor of various key enzymes which play a role in ethylene biosynthesis [PMID 10557240], chlorophyll and tetrapyrrole synthesis [PMID 12767809], de novo sphingolipid biosynthesis [PMID 11171191] and carbohydrate metabolism [PMID 6778873]. Moreover, vitamers have been shown to have antioxidant properties impeding the formation of reactive oxygen species (ROS) and are considered to be involved in stress response pathways [PMID 10687384] [PMID 17227548] [PMID 19903353] [PMID 19145213]. The vitamin B6 salvage pathway for plants is very similar to the bacterial variant (see pyridoxal 5'-phosphate salvage I). Three enzymes from plants catalyzing main reactions in the salvage pathway have been characterized so far. The non-phophorylated vitamers PL, PN, and PM are phosphorylated to PLP, PNP, and PMP through pyridoxal kinase(s). So far the phosphorylation of pyridoxal to pyridoxal 5'-phosphate has been demonstrated in wheat and Arabidopsis. Although not tested as substrates in these experiments it is expected that the pyridoxal kinase works likewise with pyridoxine and pyridoxamine [PMID 12244454] [PMID 15499907]. The reverse reactions catalyzed by phosphatases have been suggested based on homologues of microbial and animal genes that exist in plant genomes but no enzymes have been reported yet. The formed phosphorylated vitamers, i.e. pyridoxine 5'-phosphate and pyridoxamine 5'-phosphate are converted to pyridoxal 5'-phosphate by the catalytic action of pyridoxine/pyrimidine 5'-phosphate oxidases [PMID 17224143] [PMID 7138019]. In addition, a pyridoxal reductase from Arabidopsis has been purified that catalyzes the NADPH-dependent reduction of pyridoxal to pyridoxine [PMID 21533842]. Hence, it appears that plants, with the vitamin B6 salvage pathway, maintain pools of the various vitamers and possess the ability to generate and recycle non-phosphorylated and phosphorylated forms which upon demand generate the active vitamin B6 pyridoxal 5'-phosphate.
